Ortholog: microRNA 18
KEGG ortholog K17003
Symbol: MIR18

Pathways:
  MicroRNAs in cancer (map05206)

Functional classification:
  KEGG Orthology (KO) > Brite Hierarchies > Protein families: signaling and cellular processes > Exosome
  KEGG Orthology (KO) > Brite Hierarchies > RNA family > Non-coding RNAs
  Exosome > Exosomal RNA > Exosomal RNA of ovarian cancer cells
  Non-coding RNAs > Other eukaryotic RNA > Micro RNA

Genes in model organisms:
  Homo sapiens (human): MIR18A, MIR18B
  Mus musculus (house mouse): Mir18b, Mir18
  Rattus norvegicus (rat): Mir18a
  Danio rerio (zebrafish): mir18a, mir18b, mir18c

References:
  Olive V et al. mir-17-92: a polycistronic oncomir with pleiotropic functions. Immunol Rev 253:158-66 (2013) doi:10.1111/imr.12054
  Landais S et al. Oncogenic potential of the miR-106-363 cluster and its implication in human T-cell leukemia. Cancer Res 67:5699-707 (2007) doi:10.1158/0008-5472.CAN-06-4478
